Pathway figure: PKM2 dysregulation induces cell-cycle re-entry
Paper: Pyruvate kinase M2 in Alzheimer’s disease: from dysregulation to therapeutic inhibition. Esmaeel G Gojani, et al. Brain Commun. 2026;8(2). PMC13012006, F3
Candidate Homo sapiens genes, from OCR of the figure and alias matching: SMAD3, AK2, SMAD2, NANOG, SMAD4, CCND1, CDC25A

Caption: PKM2 dysregulation induces cell-cycle re-entry. PKM2 dysregulation induces neuronal cell-cycle re-entry, and thereby neurodegenerative processes. Through its interaction with β-catenin, PKM2 undergoes critical modifications, including dephosphorylation and deacetylation, enabling its nuclear translocation and interaction with β-catenin, which leads to the activation of genes involved in proliferation and metabolism. ERK2-mediated phosphorylation of PKM2 further enhances its nuclear function, while PKM2 reciprocally influences ERK activity, establishing a feedback loop relevant to neurodegeneration. Additionally, PKM2-driven lactate production contributes to cell-cycle re-entry, with lactylation modifying key proteins involved in cell-cycle progression. PKM2’s interaction with HuR regulates p27 expression, impacting mitotic entry. As a coactivator of HIF-1α, PKM2 influences pluripotency-associated genes such as Oct4, which governs G1/S transition. It also stabilizes the Cdk1–Cyclin B complex, ensuring proper G2/M transition. In tauopathies, PKM2-induced lactate production facilitates Moesin lactylation, amplifying TGF-β/SMAD3 signalling and promoting neuronal cell-cycle re-entry. Furthermore, lactate modulates the TGF-β/SMAD2 pathway by inducing Snail1 lactylation, linking metabolic dysregulation to EMT and cell-cycle activation. These mechanisms collectively highlight PKM2’s role as a molecular bridge between metabolic shifts, neuroinflammation and aberrant cell-cycle reactivation in Alzheimer's disease. TGF-β, transforming growth factor beta; Aβ, amyloid beta; HK, hexokinase; PFK, phosphofructokinase; ATP, adenosine triphosphate; ADP, adenosine diphosphate; FBP, fructose-1,6-bisphosphate; GA3P, glyceraldehyde-3-phosphate; NAD, nicotinamide adenine dinucleotide (oxidized); NADH, nicotinamide adenine dinucleotide (reduced); SMAD, SMAD family of transcription factors; TCA, tricarboxylic acid cycle; CHO, carbohydrate; AA, amino acid; FA, fatty acid; NT, nucleotide; AK2, adenylate kinase 2; ERK2, extracellular signal-regulated kinase 2; PKM, pyruvate kinase M; PEP, phosphoenolpyruvate; Dac, deacetylation; Phos, phosphorylation; Cdc25A, cell division cycle 25A; TCF/LEF, T-cell factor/lymphoid enhancer-binding factor; HIF-α, hypoxia-inducible factor alpha; OCT4, octamer-binding transcription factor 4; Cdk1, cyclin-dependent kinase 1; HuR, human antigen R (ELAVL1); LDH, lactate dehydrogenase; CCND, cyclin D; C-Myc, cellular Myc oncogene
